Complex: INSIG1-SCAP complex
Species: Homo sapiens
Database: CORUM
Description: Under cholesterol sufficient condition, Insigs act as anchor proteins to retain Scap/SREBP in the ER. Immunoprecipitation of PAQR3 could only bring down Scap but not Insig-1. Likewise, immunoprecipitation of Insig-1 could only bring down Scap but not PAQR3. Overexpression of PAQR3 was able to reduce Insig/Scap interaction in a dose-dependent manner. The results indicated that PAQR3 and Insig can mutually exclusively compete for Scap interaction, leading to either activation of SREBP by anchoring it to the GA (via PAQR3) or inactivation of SREBP by anchoring it to the ER (via Insig). The mutually exclusive interaction between Scap and PAQR3 or Insig-1 is regulated by cholesterol level.
Functions: endoplasmic reticulum; sterol metabolic process
Cell line: HEK293T cells
Purification: coimmunoprecipitation
Reference: PMID 26311497

Subunits (2):
- INSIG1 (insulin induced gene 1): Insulin-induced gene 1 protein
- SCAP (SREBF chaperone): Sterol regulatory element-binding protein cleavage-activating protein
